EC 7.6.2.15: ABC-type thiamine transporter

Other names: thiamine ABC transporter; thiamine transporting ATPase
Class: Translocases (EC 7.-.-.-) > Catalysing the translocation of other compounds (EC 7.6.-.-) > Linked to the hydrolysis of a nucleoside triphosphate (EC 7.6.2.-)
Reaction catalysed:
- thiamine(out) + ATP + H2O = thiamine(in) + ADP + phosphate + H(+)
Rhea reactions: thiamine(out) + ATP + H2O = thiamine(in) + ADP + phosphate + H(+) (RHEA:29811)
Comments:
- ATP-binding cassette (ABC) type transporter, characterized by the presence of two similar ATP-binding domains/proteins and two integral membrane domains/proteins.
- The enzyme, characterized from the bacterium Salmonella typhimurium, is a heterodimeric complex that interacts with an extracytoplasmic substrate binding protein and functions to import thiamine, thiamine monophosphate and thiamine diphosphate.

Swiss-Prot proteins (44 in 44 organisms):
- Agrobacterium fabrum (strain C58 / ATCC 33970) (Agrobacterium tumefaciens (strain C58)): thiQ (Q8UBY6)
- Aliivibrio fischeri (strain ATCC 700601 / ES114) (Vibrio fischeri): thiQ (Q5E882)
- Brucella abortus (strain 2308): thiQ (Q2YLW6)
- Brucella abortus biovar 1 (strain 9-941): thiQ (Q57BC2)
- Brucella melitensis biotype 1 (strain ATCC 23456 / CCUG 17765 / NCTC 10094 / 16M): thiQ (Q8YJ04)
- Brucella suis biovar 1 (strain 1330): thiQ (Q8FYU9)
- Cereibacter sphaeroides (strain ATCC 17023 / DSM 158 / JCM 6121 / CCUG 31486 / LMG 2827 / NBRC 12203 / NCIMB 8253 / ATH 2.4.1.) (Rhodobacter sphaeroides): thiQ (Q3IY12)
- Chelativorans sp. (strain BNC1): thiQ (Q11D92)
- Escherichia coli (strain K12): thiQ (P31548)
- Escherichia coli (strain UTI89 / UPEC): thiQ (Q1RGD0)
- Escherichia coli O157:H7: thiQ (Q8XA06)
- Escherichia coli O6:H1 (strain CFT073 / ATCC 700928 / UPEC): thiQ (Q8FL82)
- Escherichia coli O6:K15:H31 (strain 536 / UPEC): thiQ (Q0TLS2)
- Haemophilus ducreyi (strain 35000HP / ATCC 700724): thiQ (Q7VP69)
- Haemophilus influenzae (strain 86-028NP): thiQ (Q4QLQ1)
- Haemophilus influenzae (strain ATCC 51907 / DSM 11121 / KW20 / Rd): thiQ (P44986)
- Histophilus somni (strain 129Pt) (Haemophilus somnus): thiQ (Q0I354)
- Jannaschia sp. (strain CCS1): thiQ (Q28VL7)
- Mannheimia succiniciproducens (strain KCTC 0769BP / MBEL55E): thiQ (Q65SC9)
- Mesorhizobium japonicum (strain LMG 29417 / CECT 9101 / MAFF 303099) (Mesorhizobium loti (strain MAFF 303099)): thiQ (Q98FA5)
- Pasteurella multocida (strain Pm70): thiQ (Q9CNP9)
- Pectobacterium atrosepticum (strain SCRI 1043 / ATCC BAA-672) (Erwinia carotovora subsp. atroseptica): thiQ (Q6D0F3)
- Photobacterium profundum (strain SS9): thiQ (Q6LV32)
- Photorhabdus laumondii subsp. laumondii (strain DSM 15139 / CIP 105565 / TT01) (Photorhabdus luminescens subsp. laumondii): thiQ (Q7N8V0)
- Rhizobium meliloti (strain 1021) (Ensifer meliloti) (Sinorhizobium meliloti): thiQ (Q92L31)
- Ruegeria sp. (strain TM1040) (Silicibacter sp.): thiQ (Q1GCR8)
- Salmonella choleraesuis (strain SC-B67): thiQ (Q57TF5)
- Salmonella paratyphi A (strain ATCC 9150 / SARB42): thiQ (Q5PDF8)
- Salmonella typhi: thiQ (Q8Z9I6)
- Salmonella typhimurium (strain LT2 / SGSC1412 / ATCC 700720): thiQ (Q8ZRV2)
- Shigella boydii serotype 4 (strain Sb227): thiQ (Q326G9)
- Shigella dysenteriae serotype 1 (strain Sd197): thiQ (Q32K28)
- Shigella flexneri: thiQ (Q83MG3)
- Shigella flexneri serotype 5b (strain 8401): thiQ (Q0T8D1)
- Shigella sonnei (strain Ss046): thiQ (Q3Z5U5)
- Sodalis glossinidius (strain morsitans): thiQ (Q2NVW9)
- Vibrio cholerae serotype O1 (strain ATCC 39315 / El Tor Inaba N16961): thiQ (Q9KP42)
- Vibrio parahaemolyticus serotype O3:K6 (strain RIMD 2210633): thiQ (Q87SV4)
- Vibrio vulnificus (strain CMCP6): thiQ (Q8DE95)
- Vibrio vulnificus (strain YJ016): thiQ (Q7MPC5)
- Yersinia pestis: thiQ (Q0WJE4)
- Yersinia pestis bv. Antiqua (strain Antiqua): thiQ (Q1C1Y5)
- Yersinia pestis bv. Antiqua (strain Nepal516): thiQ (Q1CMQ3)
- Yersinia pseudotuberculosis serotype I (strain IP32953): thiQ (Q66EN1)
